Organism: Caldicellulosiruptor saccharolyticus (strain ATCC 43494 / DSM 8903 / Tp8T 6331)

Sub-pathway: D-glyceraldehyde 3-phosphate and acetaldehyde from 2-deoxy-alpha-D-ribose 1-phosphate
Step 2 of 2: Deoxyribose-phosphate aldolase, gene deoC (Csac_2317), UniProt A4XLW0, EC 4.1.2.4
  2-deoxy-D-ribose 5-phosphate = D-glyceraldehyde 3-phosphate + acetaldehyde [RHEA:12821]
  Location: Cytoplasm
  Evidence for the pathway: by sequence model

Pathway: 2-deoxy-D-ribose 1-phosphate degradation (carbohydrate degradation) in Caldicellulosiruptor saccharolyticus (strain ATCC 43494 / DSM 8903 / Tp8T 6331).
